Possible Homo sapiens genes, matched automatically to the figure's text: NLRP3, NLRP4, NLRP1, AIM2, TLR4, ACSL4, LPCAT3, AIFM2, SLC40A1, GSDMD, TFRC, NCOA1, TRADD, TRAF2, RIPK1, TAB2, FDX1, LIAS, DLAT, FES, FADD, SLC31A1, BID, BAX, ATP7B

Caption: a Pyroptosis can be triggered in response to PAMPs or DAMPs, which activate inflammasomes such as NLRP1, NLRP3, NLRP4, AIM2, and Pyrin and recruit the adaptor ASC, resulting in caspase-1 activation. LPS activates Caspase-4/5/11 in the cytoplasm. Ultimately, active caspase-1/4/5/11 cleaves GSDMD to generate GSDMD-NT, resulting in pore formation, plasma membrane rupture, cell lysis, and IL-1β/18 release. b Apoptosis can occur via an intrinsic or extrinsic pathway. The intrinsic pathway is activated by mitochondrial damage. Cytochrome c induces apoptotic protease activating factor-1 (Apaf-1) and a caspase-9 precursor combine to produce an apoptosome that activates caspase-9. In turn, caspase 9 activates caspase-3/7, resulting in apoptosis. In the extrinsic pathway, the oligomerization of cell surface death receptors leads to caspase-8 activation, which directly cleaves pro-caspase-3 to mediate apoptosis. Additionally, caspase-8 can cleave Bid to produce tBid, which migrates to the mitochondria and forms Bax/Bak openings on its surface, releasing cytochrome c and initiating apoptosis. c Ferroptosis is an iron-dependent RCD, mainly related to iron-dependent lipid peroxidation and glutathione (GSH) exhaustion, leading to ROS generation and cell death. The ferroportin (SLC40A1), transferrin-transferrin receptor complex (TF-TFRC), and ferritinophagy contribute to iron accumulation and cause ferroptosis. On the other hand, in conjunction with RAB7A-dependent lipophagy, the ACSL4/LPCAT3/ALOXs pathway promotes ferroptosis by activating lipid peroxidation to generate PLOOH. GPX4 and other free radical scavengers, such as ferrostatin-1 inhibit lipid peroxidation (lipid-ROS). In the absence of GPX4, lipid peroxides accumulate, resulting in the onset of ferroptosis. d Cuproptosis can be induced by accumulation of intracellular free copper ions. In particular, elesclomol acts as a copper ionophore that facilitates copper transport into cells. Intracellular copper levels are also regulated by copper importers (SLC31A1) and copper exporters (ATP7B). FDX1, a reductase, is responsible for reducing Cu2+ to Cu+ which helps in the lipoylation of mitochondrial TCA cycle enzymes, particularly DLAT. This process leads to Fe-S cluster protein instability, causing proteotoxic stress and ultimately cell death.
Paper: Pyroptosis in renal inflammation and fibrosis: current knowledge and clinical significance. Ya Liu, et al. Cell Death Dis. 2023 Jul;14(7):472. PMC10374588, F2
Pathway figure: Pathways controlling pyroptosis, apoptosis, ferroptosis, and cuproptosis
